Ortholog: histone deacetylase complex subunit SAP25
KEGG ortholog K19193
Symbol: SAP25

Functional classification
KEGG Orthology (KO) > Brite Hierarchies > Protein families: genetic information processing > Chromosome and associated proteins
Chromosome and associated proteins > Eukaryotic type > Histone modification proteins > HDAC complexes > Sin3A-HDAC complex

Genes in model organisms
Homo sapiens (human): SAP25
Mus musculus (house mouse): Sap25
Rattus norvegicus (rat): Sap25

References
Shiio Y et al. Identification and characterization of SAP25, a novel component of the mSin3 corepressor complex. Mol Cell Biol 26:1386-97 (2006) PMID:16449650
